Inositol 1,4,5-trisphosphate receptor type 2 (gene ITPR2, UniProt Q8WN96, BMDBP01334)

Organism: Bos taurus
Type: enzyme
General function: Involved in calcium ion binding
Specific function: Receptor for inositol 1,4,5-trisphosphate, a second messenger that mediates the release of intracellular calcium (PubMed:11584008). This release is regulated by cAMP both dependently and independently of PKA (By similarity).

Associated metabolites:
Calcium; Inositol 1,4,5-trisphosphate